Regulog: NiaR - Streptococcaceae
Species: Streptococcaceae
Database: RegPrecise 3
Biological process: NAD biosynthesis
Effector: Niacin
Regulator family: NiaR
Regulator type: Transcription factor
Regulation mode: repressor
Genomes: Streptococcus pyogenes M1 GAS (3 genes); Streptococcus pneumoniae TIGR4 (3 genes); Streptococcus agalactiae 2603V/R (1 genes); Streptococcus mutans UA159 (2 genes); Streptococcus uberis 0140J (1 genes); Streptococcus thermophilus CNRZ1066 (1 genes); Streptococcus mitis B6 (1 genes); Streptococcus sanguinis SK36 (1 genes); Streptococcus suis 05ZYH33 (1 genes); Streptococcus gordonii str. Challis substr. CH1 (1 genes); Streptococcus dysgalactiae subsp. equisimilis GGS_124 (2 genes); Streptococcus equi subsp. zooepidemicus MGCS10565 (2 genes); Streptococcus gallolyticus UCN34 (4 genes)
Most common sites: TACAGGTGTCTTGATAGTTATT, AATAGATGTCTTGATACCTGTA, TACAATTGTCTTGACACTTGTT, TTTTACTGTAAAGACAGTTGAC, TACTAGTGTATATGCAGTTAAA, TACAATTGTCTTGACAATTGTC

Regulated gene orthologs, most conserved first:
- niaX (Substrate-specific component NiaX of predicted niacin ECF transporter): 13 of 13 genomes (SPy1425, SP_1233, SAG1602, SMU.332, SUB1261, str0890, smi_1196, SSA_1348, SSU05_2019, SGO_1046, SDEG_1467, Sez_0638, GALLO_0647)
- pncA (Nicotinamidase (EC 3.5.1.19)): 3 of 13 genomes (SPy1776, SDEG_1847, Sez_0388)
- nadC (Quinolinate phosphoribosyltransferase [decarboxylating] (EC 2.4.2.19)): 3 of 13 genomes (SPy0197, SP_2016, GALLO_1935)
- pnuC (Ribosyl nicotinamide transporter, PnuC-like): 2 of 13 genomes (SP_1859, SMU.946)
- nadA (Quinolinate synthetase A): 1 of 13 genomes (GALLO_1937)
- nadB (L-aspartate oxidase): 1 of 13 genomes (GALLO_1936)
